Possible Homo sapiens genes, matched automatically to the figure's text: SLC1A2, PAG1, GAD1, SLC1A3

Caption: Glutamate taken up by SGCs through the GLAST transporter is normally converted to glutamine via GS (see ). Introducing the GAD65 transgene into the SGC via an adenovirus (AdGAD65) provides the pathway for the glutamate to be converted to GABA, which is then released by bulk transport to inhibit nearby primary sensory neurons by acting on GABAA receptors.
Paper: Can satellite glial cells be therapeutic targets for pain control?. LUC JASMIN, et al. Neuron Glia Biol. ;6(1):63-71. PMC3139431, F6
Pathway figure: Can satellite glial cells be therapeutic targets for pain control?
